Sphingolipid lysosomal storage diseases: from bench to bedside
Sphingolipid lysosomal storage diseases: from bench to bedside. Muna Abed Rabbo, et al. Lipids Health Dis. 2021;20:44. PMC8094529, F2

Three general pathways for the generation of Cer. In mammalian cells, Cer is biosynthesized de novo or generated by catabolism of complex SLs. In the de novo synthesis pathway (purple block arrow), a four-enzyme sequence culminates in the formation of Cer from the amino acid serine and palmitoyl-CoA. This pathway is located in the ER. Sphingomyelin can be hydrolyzed to Cer in the SM hydrolysis pathway (orange block arrow), which is a one-enzyme step. (Degradation of other complex SLs is not shown.) Alternatively, Cer can be produced in the salvage pathway (green block arrows), through the acylation of Sph by the ceramide synthase family of enzymes. The red blocks represent cartoons of the possible structures of the molecules. It should be noted that the acyl-chain length of Cer can vary greatly
